Chaouiya2013 - EGF and TNFalpha mediated signalling pathway (BioModels BIOMD0000000562)

Organism: Homo sapiens
Publication: PMID 24321545
Annotated as: GO:0007173, GO:0033209

Chaouiya2013 - EGF and TNFalpha mediated signalling pathway
This model is described in the article:
SBML qualitative models: a model representation format and infrastructure to foster interactions between qualitative modelling formalisms and tools.
Chaouiya C, Bérenguier D, Keating SM, Naldi A, van Iersel MP, Rodriguez N, Dräger A, Büchel F, Cokelaer T, Kowal B, Wicks B, Gonçalves E, Dorier J, Page M, Monteiro PT, von Kamp A, Xenarios I, de Jong H, Hucka M, Klamt S, Thieffry D, Le Novère N, Saez-Rodriguez J, Helikar T.
BMC Syst Biol 2013; 7: 135
Abstract:
BACKGROUND: Qualitative frameworks, especially those based on the logical discrete formalism, are increasingly used to model regulatory and signalling networks. A major advantage of these frameworks is that they do not require precise quantitative data, and that they are well-suited for studies of large networks. While numerous groups have developed specific computational tools that provide original methods to analyse qualitative models, a standard format to exchange qualitative models has been missing. RESULTS: We present the Systems Biology Markup Language (SBML) Qualitative Models Package ("qual"), an extension of the SBML Level 3 standard designed for computer representation of qualitative models of biological networks. We demonstrate the interoperability of models via SBML qual through the analysis of a specific signalling network by three independent software tools. Furthermore, the collective effort to define the SBML qual format paved the way for the development of LogicalModel, an open-source model library, which will facilitate the adoption of the format as well as the collaborative development of algorithms to analyse qualitative models. CONCLUSIONS: SBML qual allows the exchange of qualitative models among a number of complementary software tools. SBML qual has the potential to promote collaborative work on the development of novel computational approaches, as well as on the specification and the analysis of comprehensive qualitative models of regulatory and signalling networks.


Species
- erk
- ikk
- gsk3
- nfkb
- ask1
- ras
- egf
- egfr
- traf2
- ikb
- map3k1
- tnfr
- ap1
- mek
- mkk4
- ex
- tnfa
- raf1
- map3k7
- mkk7
- cjun
- sos
- jnk
- pi3k
- p38
- akt
- ph
- nik

Logical rules
- ikk: level 1 if nik >= 1; otherwise 0
   inputs: nik (activates)
- p38: level 1 if mkk4 >= 1; otherwise 0
   inputs: mkk4 (activates)
- mkk7: level 1 if ask1 >= 1 or map3k1 >= 1; otherwise 0
   inputs: ask1 (activates), map3k1 (activates)
- mkk4: level 1 if map3k7 >= 1 and map3k1 >= 1; otherwise 0
   inputs: map3k7 (activates), map3k1 (activates)
- nik: level 1 if map3k7 >= 1; otherwise 0
   inputs: map3k7 (activates)
- jnk: level 1 if mkk7 >= 1; otherwise 0
   inputs: mkk7 (activates)
- traf2: level 1 if tnfr >= 1; otherwise 0
   inputs: tnfr (activates)
- pi3k: level 1 if egfr >= 1; otherwise 0
   inputs: egfr (activates)
- ikb: level 1 if ex >= 1 or ikk < 1; otherwise 0
   inputs: ikk (inhibits), ex (activates)
- erk: level 1 if mek >= 1; otherwise 0
   inputs: mek (activates)
- map3k1: level 1 if ras >= 1; otherwise 0
   inputs: ras (activates)
- raf1: level 1 if ras >= 1; otherwise 0
   inputs: ras (activates)
- tnfr: level 1 if tnfa >= 1; otherwise 0
   inputs: tnfa (activates)
- map3k7: level 1 if traf2 >= 1; otherwise 0
   inputs: traf2 (activates)
- ask1: level 1 if traf2 >= 1; otherwise 0
   inputs: traf2 (activates)
- gsk3: level 1 if akt < 1; otherwise 0
   inputs: akt (inhibits)
- akt: level 1 if pi3k >= 1; otherwise 0
   inputs: pi3k (activates)
- egfr: level 1 if egf >= 1; otherwise 0
   inputs: egf (activates)
- nfkb: level 1 if ikb < 1; otherwise 0
   inputs: ikb (inhibits)
- ex: level 1 if nfkb >= 1; otherwise 0
   inputs: nfkb (activates)
- ap1: level 1 if cjun >= 1; otherwise 0
   inputs: cjun (activates)
- cjun: level 1 if jnk >= 1; otherwise 0
   inputs: jnk (activates)
- ph: level 1 if ph >= 1 or erk >= 1; otherwise 0
   inputs: erk (activates), ph (activates)
- mek: level 1 if raf1 >= 1; otherwise 0
   inputs: raf1 (activates)
- ras: level 1 if sos >= 1; otherwise 0
   inputs: sos (activates)
- sos: level 1 if egfr >= 1 and ph < 1; otherwise 0
   inputs: egfr (activates), ph (inhibits)